MNXR169858: 3-dehydro-4-phospho-L-erythronate carboxy-lyase

Reaction: CO2 (MNXM13) + dihydroxyacetone phosphate (MNXM77) = H(+) (MNXM1) + 3-dehydro-4-O-phospho-L-erythronate (MNXM37714)
Mass and charge balanced.
Compounds:
- CO2 (MNXM13; chebi:16526), CO2, charge 0, SMILES O=C=O
- dihydroxyacetone phosphate (MNXM77; chebi:57642), C3H5O6P, charge -2, SMILES O=C(CO)COP(=O)([O-])[O-]
- H(+) (MNXM1; mnx:PROTON), H, charge 1, SMILES [H+]
- 3-dehydro-4-O-phospho-L-erythronate (MNXM37714; chebi:136592), C4H4O8P, charge -3, SMILES O=C([O-])[C@@H](O)C(=O)COP(=O)([O-])[O-]
EC numbers: 4.1.1.104 (3-dehydro-4-phosphotetronate decarboxylase)

The same reaction in each source database:
- KEGG R11716 (3-dehydro-4-phospho-L-erythronate carboxy-lyase): 3-Dehydro-4-phospho-L-erythronate <=> Glycerone phosphate + CO2
- MetaCyc RXN-18588: 3-dehydro-4-phospho-L-erythronate + H+ => glycerone phosphate + CO2
- Rhea 52404: 3-dehydro-4-O-phospho-L-erythronate + H(+) = dihydroxyacetone phosphate + CO2
- ModelSEED rxn43321: H+ + (2S)-2-hydroxy-3-oxo-4-(phosphonatooxy)butanoate = CO2 + Glycerone-phosphate
